YwzG - Lactobacillaceae
Lactobacillaceae, RegPrecise 3

Biological process: Transport
Regulator family: PadR
Regulator type: Transcription factor
Regulation mode: repressor
Genomes: Leuconostoc mesenteroides subsp. mesenteroides ATCC 8293 (3 genes); Lactobacillus plantarum WCFS1 (3 genes); Pediococcus pentosaceus ATCC 25745 (3 genes); Lactobacillus salivarius subsp. salivarius UCC118 (4 genes); Lactobacillus brevis ATCC 367 (3 genes); Lactobacillus reuteri JCM 1112 (3 genes)
Most common sites: ATATTATATGTCGTATAGTAT, ATACTATACGACGTATAATAT, ATACTATATGAGATATAGTAT, ATATTATATGATATATAATAT, ATATTATACGTCGTATAGTAT, ATATTATATGACATATAATAT

Regulated gene orthologs, most conserved first:
- ywzG (Predicted transcriptional regulator, PadR family): 6 of 6 genomes (LEUM_2026, lp_3216, PEPE_1823, LSL_0105, LVIS_0242, LAR_0307)
- lp_3217 (Predicted integral membrane protein): 6 of 6 genomes (LEUM_2025, lp_3217, PEPE_1824, LSL_0106, LVIS_0243, LAR_0308)
- lp_3218 (Conserved hypothetical protein): 6 of 6 genomes (LEUM_2024, lp_3218, PEPE_1825, LSL_0107, LVIS_0244, LAR_0309)
- COG1983 (Putative stress-responsive transcriptional regulator): 1 of 6 genomes (LSL_0108)
